Pathway: N-acetylmuramate degradation
Organism: Enterococcus faecalis (strain ATCC 700802 / V583)

Class: Amino-sugar metabolism

Member: N-acetylmuramic acid 6-phosphate etherase 1, gene murQ1 (EF_0459), UniProt Q838I8, EC 4.2.1.126
  N-acetyl-D-muramate 6-phosphate + H2O = N-acetyl-D-glucosamine 6-phosphate + (R)-lactate [RHEA:26410]
  Function: Specifically catalyzes the cleavage of the D-lactyl ether substituent of MurNAc 6-phosphate, producing GlcNAc 6-phosphate and D-lactate.
  Evidence for the pathway: by sequence model
Member: N-acetylmuramic acid 6-phosphate etherase 2, gene murQ2 (EF_2436), UniProt Q831R4, EC 4.2.1.126
  N-acetyl-D-muramate 6-phosphate + H2O = N-acetyl-D-glucosamine 6-phosphate + (R)-lactate [RHEA:26410]
  Function: Specifically catalyzes the cleavage of the D-lactyl ether substituent of MurNAc 6-phosphate, producing GlcNAc 6-phosphate and D-lactate.
  Evidence for the pathway: by sequence model
